An enzyme

## Reaction
  (1) a 2-hydroxy-3-methyl-Cn-fatty-acyl-CoA = a 2-methyl-branched Cn-1-fatty aldehyde + formyl-CoA
  (2) a (2R)-2-hydroxy-Cn-long-chain fatty acyl-CoA = a Cn-1-long-chain fatty aldehyde + formyl-CoA

## Reactions in KEGG
  2-Hydroxy-3-methyl-fatty-acyl-CoA <=> 2-Methyl-branched fatty aldehyde + Formyl-CoA (R12799)
  (2R)-2-Hydroxy-long-chain fatty acyl-CoA <=> Long-chain fatty aldehyde + Formyl-CoA (R12800)

## Substrates
  2-hydroxy-3-methyl-Cn-fatty-acyl-CoA; (2R)-2-hydroxy-Cn-long-chain fatty acyl-CoA

## Products
  2-methyl-branched Cn-1-fatty aldehyde; formyl-CoA; Cn-1-long-chain fatty aldehyde

This enzyme is 2-hydroxyacyl-CoA lyase.
EC 4.1.2.63
Class: Lyases > Carbon-carbon lyases > Aldehyde-lyases
Systematic name: 2-hydroxy-3-methyl fatty-CoA formyl-CoA lyase (2-methyl branched fatty aldehyde-forming)
Also called: HACL1 (gene name); 2-hydroxyphytanoyl-CoA lyase; 2-HPCL

## Comment
  Requires Mg2+ and thiamine diphosphate. This peroxisomal enzyme, found in animals, is involved in the alpha-oxidation of 3-methyl-branched fatty acids like phytanic acid and the shortening of 2-hydroxy long-chain fatty acids.

## Orthologs
  2-hydroxyacyl-CoA lyase (HACL1, K12261): human HACL1; budding yeast PXP1; Arabidopsis AT5G17380

## History
  EC 4.1.2.63 created 2021

## References
  Foulon V et al. Purification, molecular cloning, and expression of 2-hydroxyphytanoyl-CoA lyase, a peroxisomal thiamine pyrophosphate-dependent enzyme that catalyzes the carbon-carbon bond cleavage during alpha-oxidation of 3-methyl-branched fatty acids. Proc Natl Acad Sci U S A 96:10039-44 (1999) PMID:10468558
  Foulon V et al. Breakdown of 2-hydroxylated straight chain fatty acids via peroxisomal 2-hydroxyphytanoyl-CoA lyase: a revised pathway for the alpha-oxidation of straight chain fatty acids. J Biol Chem 280:9802-12 (2005) PMID:15644336
  Casteels M et al. The role of 2-hydroxyacyl-CoA lyase, a thiamin pyrophosphate-dependent enzyme, in the peroxisomal metabolism of 3-methyl-branched fatty acids and 2-hydroxy straight-chain fatty acids. Biochem Soc Trans 35:876-80 (2007) PMID:17956236
